Relations of Homo sapiens GNB4 in PANTHER, through Pathway Commons
The pairs below are inferred automatically from reactions and complexes. Any citations are for those, not for the pair itself.

GNB4 catalyses a step that precedes the step catalysed by INPP5A [PMID 1374290, 1376928, 1599430, 1705565, 1718960, 2011584 and 10 more]; INPPL1 [PMID 1374684, 1381348, 2466336, 2833705, 7543144, 7624799 and 125 more].